Hypothalamic PKA regulates leptin sensitivity and adiposity
Hypothalamic PKA regulates leptin sensitivity and adiposity. Linghai Yang, et al. Nat Commun. 2015;6:8237. PMC4576457, F7

During a fast, PKA is activated by nutritional signals acting through an unidentified Gs-coupled GPCR pathway. PKA activation leads to phosphorylation of CREB, which promotes Socs3 transcription when PSTAT3 is present. In the fed state, leptin is increased and stimulates the phosphorylation of STAT3. Leptin may also stimulate the activation of a phosphodiesterase leading to the degradation of cAMP. PSTAT3 and PCREB synergistically induce Socs3 transcription and production of the negative regulator of JAK2 kinase activity. RIIβ−PKA deficiency or expression of the dominant negative PKA allele, RIαB, disrupts basal and fasting-induced CREB phosphorylation inhibiting Socs3 induction and enhancing leptin signalling in the hypothalamus.

Candidate Homo sapiens genes, from OCR of the figure and alias matching: JAK2, SOCS3, STAT3, POMC
Candidate Mus musculus genes, from OCR of the figure and alias matching: ac, Jak2, Socs3, Stat3, Pomc
